Syt13 (MGI:MGI:1933945)
GO-CAM causal activity model. Organism: Mus musculus.

Annotated activities:
- Syt13 acts causally upstream of or within vesicle-mediated transport [physical interaction: PMID 11171101]
Other statements:
- Syt13 (located in plasma membrane) [direct assay: PMID 11171101]